MNXR159297: 2-lysophosphatidylcholine O-acyl transferase (14:0/16:0)

Reaction: 1-14:0-2-lysophosphatidylcholine (MNXM1091648) + hexadecanoyl-CoA (MNXM1106160) = Phosphatidylcholine(14:0/16:0) (MNXM1093703) + CoA (MNXM727276)
Not balanced or not checked.

The same reaction in each source database:
- BiGG LPCAT_MYRS_PALM_sn2_c (2-lysophosphatidylcholine O-acyl transferase (14:0/16:0)): Coenzyme A + Phosphatidylcholine(14:0/16:0) = Palmitoyl-CoA (n-C16:0CoA) + 1-14:0-2-lysophosphatidylcholine
